MNXR165003: reaction in the MetaNetX namespace

Reaction: 2 H(+) + 2 a reduced c-type cytochrome + 2-deoxy-ribono-1,5-lactone = 2 an oxidized c-type cytochrome + 2-deoxy-beta-D-ribopyranose
Mass and charge balanced.
Compounds:
- H(+) (MNXM1; mnx:PROTON), H, charge 1, SMILES [H+]
- a reduced c-type cytochrome (MNXM731959; metacycM:Cytochromes-C-Reduced), C34H32FeN4O4S2*2, charge -2, SMILES [*]SC(C)C1=C(C)C2=CC3=C(C(C)S[*])C(C)=C4C=C5C(C)=C(CCC(=O)[O-])C6=[N+]5[Fe-2]5(N7C(=CC1=[N+]25)C(C)=C(CCC(=O)[O-])C7=C6)N43
- 2-deoxy-ribono-1,5-lactone (MNXM819463; metacycM:CPD-22288), C5H8O4, charge 0, SMILES O=C1C[C@H](O)[C@H](O)CO1
- an oxidized c-type cytochrome (MNXM230; metacycM:Cytochromes-C-Oxidized), C34H32FeN4O4S2*2, charge -1, SMILES [*]SC(C)C1=C(C)C2=CC3=C(C(C)S[*])C(C)=C4C=C5C(C)=C(CCC(=O)[O-])C6=[N+]5[Fe-]5(N7C(=CC1=[N+]25)C(C)=C(CCC(=O)[O-])C7=C6)N43
- 2-deoxy-beta-D-ribopyranose (MNXM819434; metacycM:CPD-22231), C5H10O4, charge 0, SMILES O[C@@H]1CO[C@@H](O)C[C@@H]1O
EC numbers: 1.1.2.M2

The same reaction in each source database:
- MetaCyc RXN-20661: 2-deoxy-beta-D-ribopyranose + 2 an oxidized c-type cytochrome => 2-deoxy-ribono-1,5-lactone + 2 a reduced c-type cytochrome + 2 H+
